LexA regulon
Shewanella pealeana ATCC 700345, RegPrecise 3

Biological process: SOS response
Effector: DNA damage
Regulator family: LexA
Regulator locus tag: Spea_3997
Regulog: LexA - Shewanellaceae
Regulator type: Transcription factor
Regulation mode: repressor
Size: 15 genes in 10 operons
Method: comparative genomics reconstruction; positions are relative to the first gene's start codon

Regulated operons:
- lexA-sulA. Sites: TACTGTATATACTAACAGGT at -45 (score 5.2); TACTGTATAGAAAGACAGGG at -26 (score 4.9). Genes: lexA (Spea_3997): SOS-response repressor and protease LexA (EC 3.4.21.88); sulA (Spea_3998): Cell division inhibitor sulA.
- umuD-umuC. Site: TACTGTATAAACATACAGTT at -34 (score 5.7). Genes: umuD (Spea_2196): DNA polymerase V, subunit UmuD; umuC (Spea_2195): DNA polymerase V, subunit UmuC.
- topB. Site: TACTGTTAATTTATACAGTA at -36 (score 5.9). Genes: topB (Spea_1625): DNA topoisomerase III (EC 5.99.1.2).
- recA. Site: TACTGTATGATTGTACAGTA at -124 (score 5.6). Genes: recA (Spea_1195): Recombinase A.
- recG. Site: ATATGTATAAATTTACAGTG at -21 (score 4.8). Genes: recG (Spea_3884): ATP-dependent DNA helicase RecG (EC 3.6.1.-).
- recN. Sites: TACTGTATGAATAAACAGTA at -62 (score 5.9); TACTGTTTAACCATACAGTG at -40 (score 5.3). Genes: recN (Spea_1169): DNA repair protein RecN.
- dinG-SO1818-SO1817. Site: CACTGTTATTATGTACAGCA at -43 (score 5.4). Genes: dinG (Spea_2656): ATP-dependent helicase DinG/Rad3; SO1818 (Spea_2657): protein of unknown function DUF81; SO1817 (Spea_2658): Primosomal replication protein N prime-like protein.
- yebG-yebR. Site: CACTGTATATAAAAACAGTG at -31 (score 5.9). Genes: yebG (Spea_1932): SOS regulon DNA damage-inducible protein; yebR (Spea_1933): COG1956, GAF domain-containing protein.
- dinB. Site: TACTGTTTTTATATACAGTA at -44 (score 6.1). Genes: dinB (Spea_3092): DNA polymerase IV (EC 2.7.7.7).
- xerC. Site: AACTGTATGTATATACAGCT at -100 (score 5.3). Genes: xerC (Spea_2629): Integron integrase IntI2.
